Msrb1 (MGI:MGI:1351642)
GO-CAM causal activity model. Organism: Mus musculus.

Annotated activities:
- Msrb1 acts causally upstream of or within protein repair [PMID 14699060]
- Msrb1 has peptide-methionine (R)-S-oxide reductase activity [PMID 20634897]
Other statements:
- Msrb1 (located in cytoplasm) [PMID 14699060]
- Msrb1 (located in nucleus) [PMID 14699060]
- peptide-methionine (R)-S-oxide reductase activity